Curated chemical-gene interactions, Comparative Toxicogenomics Database
Organism: organism not stated

The compound results in increased expression of:
- CXCL8, IFNA1, IFNG, IL6 (PMID 16368197)
- IL10, THBS1 (PMID 16302556)

The compound results in decreased expression of:
- FGF2, MMP9 (PMID 16302556)
- TGFB1 (PMID 16368197)

Interactions in context:
- the compound binds to and results in increased activity of TLR7 protein (PMID 18067624, 21097750, 21878529)
- the compound binds to and results in increased activity of TLR8 protein (PMID 18067624, 21878529)

Effects on cell and tissue processes:
- the compound results in increased apoptotic process (PMID 18067624)
- the compound results in increased melanin biosynthetic process (PMID 38760990)
- [the compound results in increased melanin biosynthetic process] which results in increased abundance of Melanins (PMID 38760990)

Compound: Imiquimod (MeSH D000077271)
